Phosphoglycerolipid metabolism in an organism that the file does not name (part 2 of 2)
Subsystem of OptFlux repository model iLB1027, a genome-scale metabolic model of an organism that the file does not name. It holds 154 reactions and 23 genes.
The model file names no subsystems; reactions are grouped by the subsystem or pathway that their identifiers have in BiGG, VMH, KEGG or MetaCyc, so a group may be only a fragment of its pathway.

79. Diacylglycerol kinase(16:1(9Z)/20:5(5Z,8Z,11Z,14Z,17Z))
   1,2-Diacyl-sn-glycerol(16:1(9Z)/20:5(5Z,8Z,11Z,14Z,17Z)) + ATP → ADP + H+ + 1-9-hexadecenoyl-2-5,8,11,14,17-eicosapentaenoyl-sn-glycerol-3-phosphate  (cytoplasm)
   Genes: G_306525

80. 1-9-Hexadecenoyl-sn-glycerol-3-phosphate O-acyltransferase (C16:1(9Z)) (CoA Substrate)
   (9Z)-hexadecenoyl-CoA + 1-9-Hexadecenoyl-sn-glycerol-3-phosphate → 1-9-hexadecenoyl-2-9-hexadecenoyl-sn-glycerol-3-phosphate + CoA  (cytoplasm)
   Genes: G_302778 or G_302917

81. 1-9-hexadecenoyl-sn-glycerol-3-phosphate O-acyltransferase (24:0) (CoA Substrate)
   Tetracosanoyl-CoA + 1-9-Hexadecenoyl-sn-glycerol-3-phosphate → 1-9-hexadecenoyl-2-tetracosanoyl-sn-glycerol-3-phosphate + CoA  (cytoplasm)
   Genes: G_302778 or G_302917

82. Phosphatidate phosphatase (16:1(9Z)/24:0)
   1-9-hexadecenoyl-2-tetracosanoyl-sn-glycerol-3-phosphate + H2O → 1,2-Diacyl-sn-glycerol (16:1(9Z)/24:0) + Phosphate  (cytoplasm)
   Genes: (G_309510 or G_302974) or G_311170

83. 1-9-Hexadecenoyl-sn-glycerol-3-phosphate O-acyltransferase (C18:1(9Z)) (CoA Substrate)
   (9Z)-octadecenoyl-CoA + 1-9-Hexadecenoyl-sn-glycerol-3-phosphate → 1-9-hexadecenoyl-2-9-octadecenoyl-sn-glycerol-3-phosphate + CoA  (cytoplasm)
   Genes: G_302778 or G_302917

84. Phosphatidate phosphatase (16:1(9Z)/18:1(9Z))
   1-9-hexadecenoyl-2-9-octadecenoyl-sn-glycerol-3-phosphate + H2O → 1,2-Diacyl-sn-glycerol(16:1(9Z)/18:1(9Z)) + Phosphate  (cytoplasm)
   Genes: (G_309510 or G_302974) or G_311170

85. CDP-choline: diacylglycerol choline phosphotransferase (16:1(9Z)/18:1(9Z))
   1,2-Diacyl-sn-glycerol(16:1(9Z)/18:1(9Z)) + CDP-choline → CMP + H+ + Phosphatidylcholine(16:1(9Z)/18:1(9Z))  (cytoplasm)
   Genes: G_302316 or G_303599

86. Diacylglycerol kinase(16:1(9Z)/18:1(9Z))
   ATP + 1,2-Diacyl-sn-glycerol(16:1(9Z)/18:1(9Z)) → ADP + 1-9-hexadecenoyl-2-9-octadecenoyl-sn-glycerol-3-phosphate + H+  (cytoplasm)
   Genes: G_306525

87. 2-lysophosphatidylcholine O-acyl transferase (16:1(9Z)/18:3(6Z,9Z,12Z))
   (6Z,9Z,12Z)-octadecatrienoyl-CoA + 1-16:1(9Z)-2-lysophosphatidylcholine → CoA + Phosphatidylcholine(16:1(9Z)/18:3(6Z,9Z,12Z))  (cytoplasm)
   Genes: G_306112

88. 2-lysophosphatidylcholine O-acyl transferase (20:5(5Z,8Z,11Z,14Z,17Z)/22:6(4Z,7Z,10Z,13Z,16Z,19Z))
   1-20:5(5Z,8Z,11Z,14Z,17Z)-2-lysophosphatidylcholine + (4Z,7Z,10Z,13Z,16Z,19Z)-docosahexaenoyl-CoA → Phosphatidylcholine(20:5(5Z,8Z,11Z,14Z,17Z)/22:6(4Z,7Z,10Z,13Z,16Z,19Z)) + CoA  (cytoplasm)
   Genes: G_306112

89. 2-lysophosphatidylcholine O-acyl transferase (16:1(9Z)/18:2(9Z,12Z))
   (9Z,12Z)-octadecadienoyl-CoA + 1-16:1(9Z)-2-lysophosphatidylcholine → Phosphatidylcholine(16:1(9Z)/18:2(9Z,12Z)) + CoA  (cytoplasm)
   Genes: G_306112

90. 2-lysophosphatidylcholine O-acyl transferase (20:5(5Z,8Z,11Z,14Z,17Z)/20:4(5Z,8Z,11Z,14Z))
   1-20:5(5Z,8Z,11Z,14Z,17Z)-2-lysophosphatidylcholine + (5Z,8Z,11Z,14Z)-eicosatetraenoyl-CoA → Phosphatidylcholine(20:5(5Z,8Z,11Z,14Z,17Z)/20:4(5Z,8Z,11Z,14Z)) + CoA  (cytoplasm)
   Genes: G_306112

91. Phosphatidylglycerol phosphate synthetase (20:5(5Z,8Z,11Z,14Z,17Z)/16:0) chloroplast
   Glycerol 3-phosphate + CDP-1,2-diacyl-sn-glycerol(20:5(5Z,8Z,11Z,14Z,17Z)/16:0) → CMP + H+ + Phosphatidylglycerophosphate(20:5(5Z,8Z,11Z,14Z,17Z)/16:0)  (chloroplast)
   Genes: G_302837

92. Phosphatidylglycerol phosphate phosphatase (20:5(5Z,8Z,11Z,14Z,17Z)/16:0) chloroplast
   H2O + Phosphatidylglycerophosphate(20:5(5Z,8Z,11Z,14Z,17Z)/16:0) → Phosphatidylglycerol(20:5(5Z,8Z,11Z,14Z,17Z)/16:0) + Phosphate  (chloroplast)

93. Phosphatidylglycerol sn-2 palmitoyl delta 3 desaturase (20:5(5Z,8Z,11Z,14Z,17Z)/16:1(3E)) chloroplast
   Phosphatidylglycerol(20:5(5Z,8Z,11Z,14Z,17Z)/16:0) + 2 H+ + 2 Ferredoxin (reduced) [2Fe-2S] + Oxygen → Phosphatidylglycerol(20:5(5Z,8Z,11Z,14Z,17Z)/16:1(3E)) + 2 H2O + 2 Ferredoxin (oxidized) [2Fe-2S]  (chloroplast)
   Genes: G_301225

94. UDP-sulfoquinovose synthase, EC 3.13.1.1
   Sulfite + UDP-glucose + H+ → H2O + UDP-6-sulfoquinovose  (chloroplast)
   Genes: G_306341

95. glycerol-3-phosphate: acyl-coa acyltransferase C18:2(9Z,12Z)
   Glycerol 3-phosphate + (9Z,12Z)-octadecadienoyl-CoA → 1-octadec-9-12-dienoyl-sn-glycerol 3-phosphate + CoA  (cytoplasm)
   Genes: G_300348

96. 1-(9Z,12Z)-octadecadienoyl-sn-glycerol-3-phosphate O-acyltransferase (18:2(9Z,12Z)) (CoA Substrate)
   1-octadec-9-12-dienoyl-sn-glycerol 3-phosphate + (9Z,12Z)-octadecadienoyl-CoA → 1-9,12-octadecadienoyl-2-9,12-octadecadienoyl-sn-glycerol-3-phosphate + CoA  (cytoplasm)
   Genes: G_302778 or G_302917

97. 2-lysophosphatidylcholine O-acyl transferase (20:5(5Z,8Z,11Z,14Z,17Z)/18:3(6Z,9Z,12Z))
   1-20:5(5Z,8Z,11Z,14Z,17Z)-2-lysophosphatidylcholine + (6Z,9Z,12Z)-octadecatrienoyl-CoA → Phosphatidylcholine(20:5(5Z,8Z,11Z,14Z,17Z)/18:3(6Z,9Z,12Z)) + CoA  (cytoplasm)
   Genes: G_306112

98. 2-lysophosphatidylcholine O-acyl transferase (16:1(9Z)/20:4(5Z,8Z,11Z,14Z))
   (5Z,8Z,11Z,14Z)-eicosatetraenoyl-CoA + 1-16:1(9Z)-2-lysophosphatidylcholine → Phosphatidylcholine(16:1(9Z)/20:4(5Z,8Z,11Z,14Z)) + CoA  (cytoplasm)
   Genes: G_306112

99. 2-lysophosphatidylcholine O-acyl transferase (20:5(5Z,8Z,11Z,14Z,17Z)/18:0)
   Octadecanoyl-CoA + 1-20:5(5Z,8Z,11Z,14Z,17Z)-2-lysophosphatidylcholine → Phosphatidylcholine(20:5(5Z,8Z,11Z,14Z,17Z)/18:0) + CoA  (cytoplasm)
   Genes: G_306112

100. 2-lysophosphatidylcholine O-acyl transferase (20:5(5Z,8Z,11Z,14Z,17Z)/16:2(9Z,12Z))
   (9Z,12Z)-hexadecadienyl-CoA + 1-20:5(5Z,8Z,11Z,14Z,17Z)-2-lysophosphatidylcholine → Phosphatidylcholine (20:5(5Z,8Z,11Z,14Z,17Z)/16:2(9Z,12Z)) + CoA  (cytoplasm)
   Genes: G_306112

101. 2-lysophosphatidylcholine O-acyl transferase (16:1(9Z)/18:3(9Z,12Z,15Z))
   (9Z,12Z,15Z)-octadecatrienoyl-CoA + 1-16:1(9Z)-2-lysophosphatidylcholine → CoA + Phosphatidylcholine(16:1(9Z)/18:3(9Z,12Z,15Z))  (cytoplasm)
   Genes: G_306112

102. serine decarboxylase, EC 4.1.1
   L-Serine + H+ → Ethanolamine + CO2  (mitochondrion)
   Genes: G_311772

103. 2-lysophosphatidylcholine O-acyl transferase (20:5(5Z,8Z,11Z,14Z,17Z)/18:3(9Z,12Z,15Z))
   (9Z,12Z,15Z)-octadecatrienoyl-CoA + 1-20:5(5Z,8Z,11Z,14Z,17Z)-2-lysophosphatidylcholine → Phosphatidylcholine(20:5(5Z,8Z,11Z,14Z,17Z)/18:3(9Z,12Z,15Z)) + CoA  (cytoplasm)
   Genes: G_306112

104. 2-lysophosphatidylcholine O-acyl transferase (16:1(9Z)/18:0)
   Octadecanoyl-CoA + 1-16:1(9Z)-2-lysophosphatidylcholine → Phosphatidylcholine(16:1(9Z)/18:0) + CoA  (cytoplasm)
   Genes: G_306112

105. 2-lysophosphatidylethanolamine O-acyl transferase (20:5(5Z,8Z,11Z,14Z,17Z)/20:5(5Z,8Z,11Z,14Z,17Z))
   1-20:5(5Z,8Z,11Z,14Z,17Z)-2-lysophosphatidylethanolamine + (5Z,8Z,11Z,14Z,17Z)-eicosapentaenoyl-CoA → Phosphatidylethanolamine(20:5(5Z,8Z,11Z,14Z,17Z)/20:5(5Z,8Z,11Z,14Z,17Z)) + CoA  (cytoplasm)
   Genes: G_306112

106. Lysophosphatidylcholine hydrolase (16:1(9Z))
   H2O + 1-16:1(9Z)-2-lysophosphatidylcholine → (9Z)-hexadecenoate + H+ + sn-Glycero-3-phosphocholine  (cytoplasm)
   Genes: G_301571 or G_310597

107. Diacylglycerol kinase(18:1(9Z)/18:1(9Z))
   ATP + 1,2-Diacyl-sn-glycerol(18:1(9Z)/18:1(9Z)) → 1-9-octadecenoyl-2-9-octadecenoyl-sn-glycerol-3-phosphate + ADP + H+  (cytoplasm)
   Genes: G_306525

108. Choline kinase, EC 2.7.1.32
   ATP + Choline → Choline phosphate + ADP + H+  (mitochondrion)
   Genes: G_308315

109. 2-lysophosphatidylcholine O-acyl transferase (20:5(5Z,8Z,11Z,14Z,17Z)/20:5(5Z,8Z,11Z,14Z,17Z))
   1-20:5(5Z,8Z,11Z,14Z,17Z)-2-lysophosphatidylcholine + (5Z,8Z,11Z,14Z,17Z)-eicosapentaenoyl-CoA → Phosphatidylcholine(20:5(5Z,8Z,11Z,14Z,17Z)/20:5(5Z,8Z,11Z,14Z,17Z)) + CoA  (cytoplasm)
   Genes: G_306112

110. CDP-choline: diacylglycerol choline phosphotransferase (18:2(9Z,12Z)/18:2(9Z,12Z))
   1,2-Diacyl-sn-glycerol(18:2(9Z,12Z)/18:2(9Z,12Z)) + CDP-choline → CMP + H+ + Phosphatidylcholine(18:2(9Z,12Z)/18:2(9Z,12Z))  (cytoplasm)
   Genes: G_302316 or G_303599

111. CDP-choline: diacylglycerol choline phosphotransferase (16:1(9Z)/16:1(9Z))
   CDP-choline + 1,2-Diacyl-sn-glycerol(16:1(9Z)/16:1(9Z)) → CMP + H+ + Phosphatidylcholine(16:1(9Z)/16:1(9Z))  (cytoplasm)
   Genes: G_302316 or G_303599

112. 2-lysophosphatidylcholine O-acyl transferase (20:5(5Z,8Z,11Z,14Z,17Z)/16:0)
   1-20:5(5Z,8Z,11Z,14Z,17Z)-2-lysophosphatidylcholine + Palmitoyl-CoA (C16:0) → Phosphatidylcholine(20:5(5Z,8Z,11Z,14Z,17Z)/16:0) + CoA  (cytoplasm)
   Genes: G_306112

113. glycerol-3-phosphate: acyl-coa acyltransferase C22:6(4Z,7Z,10Z,13Z,16Z,19Z)
   Glycerol 3-phosphate + (4Z,7Z,10Z,13Z,16Z,19Z)-docosahexaenoyl-CoA → CoA + 1-4,7,10,13,16,19-Docosahexaenoyl-sn-glycerol-3-phosphate  (cytoplasm)
   Genes: G_300348

114. 1-4,7,10,13,16,19-Docosahexaenoyl-sn-glycerol-3-phosphate O-acyltransferase (C20:5(5Z,8Z,11Z,14Z,17Z)) (CoA Substrate)
   (5Z,8Z,11Z,14Z,17Z)-eicosapentaenoyl-CoA + 1-4,7,10,13,16,19-Docosahexaenoyl-sn-glycerol-3-phosphate → CoA + 1-4,7,10,13,16,19-docosahexaenoyl-2-5,8,11,14,17-eicosapentaenoyl-sn-glycerol-3-phosphate  (cytoplasm)
   Genes: G_302778 or G_302917

115. Phosphatidate phosphatase (22:6(4Z,7Z,10Z,13Z,16Z,19Z)/20:5(5Z,8Z,11Z,14Z,17Z))
   H2O + 1-4,7,10,13,16,19-docosahexaenoyl-2-5,8,11,14,17-eicosapentaenoyl-sn-glycerol-3-phosphate → 1,2-Diacyl-sn-glycerol(22:6(4Z,7Z,10Z,13Z,16Z,19Z)/20:5(5Z,8Z,11Z,14Z,17Z)) + Phosphate  (cytoplasm)
   Genes: (G_309510 or G_302974) or G_311170

116. Diacylglycerol kinase(22:6(4Z,7Z,10Z,13Z,16Z,19Z)/20:5(5Z,8Z,11Z,14Z,17Z))
   ATP + 1,2-Diacyl-sn-glycerol(22:6(4Z,7Z,10Z,13Z,16Z,19Z)/20:5(5Z,8Z,11Z,14Z,17Z)) → ADP + H+ + 1-4,7,10,13,16,19-docosahexaenoyl-2-5,8,11,14,17-eicosapentaenoyl-sn-glycerol-3-phosphate  (cytoplasm)
   Genes: G_306525

117. 1-4,7,10,13,16,19-Docosahexaenoyl-sn-glycerol-3-phosphate O-acyltransferase (C16:0) (CoA Substrate)
   Palmitoyl-CoA (C16:0) + 1-4,7,10,13,16,19-Docosahexaenoyl-sn-glycerol-3-phosphate → 1-4,7,10,13,16,19-docosahexaenoyl-2-hexadecanoyl-sn-glycerol-3-phosphate + CoA  (cytoplasm)
   Genes: G_302778 or G_302917

118. Phosphatidate phosphatase (22:6(4Z,7Z,10Z,13Z,16Z,19Z)/16:0)
   1-4,7,10,13,16,19-docosahexaenoyl-2-hexadecanoyl-sn-glycerol-3-phosphate + H2O → Phosphate + 1,2-Diacyl-sn-glycerol(22:6(4Z,7Z,10Z,13Z,16Z,19Z)/16:0)  (cytoplasm)
   Genes: (G_309510 or G_302974) or G_311170

119. Diacylglycerol kinase(22:6(4Z,7Z,10Z,13Z,16Z,19Z)/16:0)
   ATP + 1,2-Diacyl-sn-glycerol(22:6(4Z,7Z,10Z,13Z,16Z,19Z)/16:0) → ADP + H+ + 1-4,7,10,13,16,19-docosahexaenoyl-2-hexadecanoyl-sn-glycerol-3-phosphate  (cytoplasm)
   Genes: G_306525

120. 1-4,7,10,13,16,19-Docosahexaenoyl-sn-glycerol-3-phosphate O-acyltransferase (C18:0) (CoA Substrate)
   Octadecanoyl-CoA + 1-4,7,10,13,16,19-Docosahexaenoyl-sn-glycerol-3-phosphate → 1-4,7,10,13,16,19-docosahexaenoyl-2-octadecanoyl-sn-glycerol-3-phosphate + CoA  (cytoplasm)
   Genes: G_302778 or G_302917

121. Phosphatidate phosphatase (22:6(4Z,7Z,10Z,13Z,16Z,19Z)/18:0)
   1-4,7,10,13,16,19-docosahexaenoyl-2-octadecanoyl-sn-glycerol-3-phosphate + H2O → 1,2-Diacyl-sn-glycerol(22:6(4Z,7Z,10Z,13Z,16Z,19Z)/18:0) + Phosphate  (cytoplasm)
   Genes: (G_309510 or G_302974) or G_311170

122. Diacylglycerol kinase(22:6(4Z,7Z,10Z,13Z,16Z,19Z)/18:0)
   ATP + 1,2-Diacyl-sn-glycerol(22:6(4Z,7Z,10Z,13Z,16Z,19Z)/18:0) → ADP + H+ + 1-4,7,10,13,16,19-docosahexaenoyl-2-octadecanoyl-sn-glycerol-3-phosphate  (cytoplasm)
   Genes: G_306525

123. 1-4,7,10,13,16,19-Docosahexaenoyl-sn-glycerol-3-phosphate O-acyltransferase (C22:6(4Z,7Z,10Z,13Z,16Z,19Z)) (CoA Substrate)
   1-4,7,10,13,16,19-Docosahexaenoyl-sn-glycerol-3-phosphate + (4Z,7Z,10Z,13Z,16Z,19Z)-docosahexaenoyl-CoA → 1-4,7,10,13,16,19-docosahexaenoyl-2-4,7,10,13,16,19-docosahexaenoyl-sn-glycerol-3-phosphate + CoA  (cytoplasm)
   Genes: G_302778 or G_302917

124. Phosphatidate phosphatase (22:6(4Z,7Z,10Z,13Z,16Z,19Z)/22:6(4Z,7Z,10Z,13Z,16Z,19Z))
   1-4,7,10,13,16,19-docosahexaenoyl-2-4,7,10,13,16,19-docosahexaenoyl-sn-glycerol-3-phosphate + H2O → 1,2-Diacyl-sn-glycerol(22:6(4Z,7Z,10Z,13Z,16Z,19Z)/22:6(4Z,7Z,10Z,13Z,16Z,19Z)) + Phosphate  (cytoplasm)
   Genes: (G_309510 or G_302974) or G_311170

125. Diacylglycerol kinase(22:6(4Z,7Z,10Z,13Z,16Z,19Z)/22:6(4Z,7Z,10Z,13Z,16Z,19Z))
   ATP + 1,2-Diacyl-sn-glycerol(22:6(4Z,7Z,10Z,13Z,16Z,19Z)/22:6(4Z,7Z,10Z,13Z,16Z,19Z)) → ADP + H+ + 1-4,7,10,13,16,19-docosahexaenoyl-2-4,7,10,13,16,19-docosahexaenoyl-sn-glycerol-3-phosphate  (cytoplasm)
   Genes: G_306525

126. 1-4,7,10,13,16,19-Docosahexaenoyl-sn-glycerol-3-phosphate O-acyltransferase (C14:0) (CoA Substrate)
   Tetradecanoyl-CoA (C14:0) + 1-4,7,10,13,16,19-Docosahexaenoyl-sn-glycerol-3-phosphate → CoA + 1-4,7,10,13,16,19-docosahexaenoyl-2-tetradecanoyl-sn-glycerol-3-phosphate  (cytoplasm)
   Genes: G_302778 or G_302917

127. 1-4,7,10,13,16,19-Docosahexaenoyl-sn-glycerol-3-phosphate O-acyltransferase (C18:1(9Z)) (CoA Substrate)
   (9Z)-octadecenoyl-CoA + 1-4,7,10,13,16,19-Docosahexaenoyl-sn-glycerol-3-phosphate → 1-4,7,10,13,16,19-docosahexaenoyl-2-9-octadecenoyl-sn-glycerol-3-phosphate + CoA  (cytoplasm)
   Genes: G_302778 or G_302917

128. Phosphatidate phosphatase (22:6(4Z,7Z,10Z,13Z,16Z,19Z)/18:1(9Z))
   1-4,7,10,13,16,19-docosahexaenoyl-2-9-octadecenoyl-sn-glycerol-3-phosphate + H2O → Phosphate + 1,2-Diacyl-sn-glycerol(22:6(4Z,7Z,10Z,13Z,16Z,19Z)/18:1(9Z))  (cytoplasm)
   Genes: (G_309510 or G_302974) or G_311170

129. Diacylglycerol kinase(22:6(4Z,7Z,10Z,13Z,16Z,19Z)/18:1(9Z))
   ATP + 1,2-Diacyl-sn-glycerol(22:6(4Z,7Z,10Z,13Z,16Z,19Z)/18:1(9Z)) → ADP + H+ + 1-4,7,10,13,16,19-docosahexaenoyl-2-9-octadecenoyl-sn-glycerol-3-phosphate  (cytoplasm)
   Genes: G_306525

130. 1-4,7,10,13,16,19-Docosahexaenoyl-sn-glycerol-3-phosphate O-acyltransferase (C16:1(9Z)) (CoA Substrate)
   (9Z)-hexadecenoyl-CoA + 1-4,7,10,13,16,19-Docosahexaenoyl-sn-glycerol-3-phosphate → 1-4,7,10,13,16,19-docosahexaenoyl-2-9-hexadecenoyl-sn-glycerol-3-phosphate + CoA  (cytoplasm)
   Genes: G_302778 or G_302917

131. Phosphatidate phosphatase (22:6(4Z,7Z,10Z,13Z,16Z,19Z)/16:1(9Z))
   1-4,7,10,13,16,19-docosahexaenoyl-2-9-hexadecenoyl-sn-glycerol-3-phosphate + H2O → Phosphate + 1,2-Diacyl-sn-glycerol(22:6(4Z,7Z,10Z,13Z,16Z,19Z)/16:1(9Z))  (cytoplasm)
   Genes: (G_309510 or G_302974) or G_311170

132. Diacylglycerol kinase(22:6(4Z,7Z,10Z,13Z,16Z,19Z)/16:1(9Z))
   ATP + 1,2-Diacyl-sn-glycerol(22:6(4Z,7Z,10Z,13Z,16Z,19Z)/16:1(9Z)) → 1-4,7,10,13,16,19-docosahexaenoyl-2-9-hexadecenoyl-sn-glycerol-3-phosphate + ADP + H+  (cytoplasm)
   Genes: G_306525

133. 2-lysophosphatidylcholine O-acyl transferase (16:1(9Z)/16:1(9Z))
   (9Z)-hexadecenoyl-CoA + 1-16:1(9Z)-2-lysophosphatidylcholine → Phosphatidylcholine(16:1(9Z)/16:1(9Z)) + CoA  (cytoplasm)
   Genes: G_306112

134. Lysophosphatidylcholine hydrolase (20:5(5Z,8Z,11Z,14Z,17Z))
   1-20:5(5Z,8Z,11Z,14Z,17Z)-2-lysophosphatidylcholine + H2O → H+ + (5Z,8Z,11Z,14Z,17Z)-eicosapentaenoic acid + sn-Glycero-3-phosphocholine  (cytoplasm)
   Genes: G_301571 or G_310597

135. 2-lysophosphatidylcholine O-acyl transferase (20:5(5Z,8Z,11Z,14Z,17Z)/16:1(9Z))
   1-20:5(5Z,8Z,11Z,14Z,17Z)-2-lysophosphatidylcholine + (9Z)-hexadecenoyl-CoA → Phosphatidylcholine(20:5(5Z,8Z,11Z,14Z,17Z)/16:1(9Z)) + CoA  (cytoplasm)
   Genes: G_306112

136. 2-lysophosphatidylcholine O-acyl transferase (16:1(9Z)/16:0)
   Palmitoyl-CoA (C16:0) + 1-16:1(9Z)-2-lysophosphatidylcholine → Phosphatidylcholine(16:1(9Z)/16:0) + CoA  (cytoplasm)
   Genes: G_306112

137. Diacylglycerol kinase(20:5(5Z,8Z,11Z,14Z,17Z)/18:3(6Z,9Z,12Z))
   ATP + 1,2-Diacyl-sn-glycerol(20:5(5Z,8Z,11Z,14Z,17Z)/18:3(6Z,9Z,12Z)) → ADP + H+ + 1-5,8,11,14,17-eicosapentaenoyl-2-6,9,12-octadecatrienoyl-sn-glycerol-3-phosphate  (cytoplasm)
   Genes: G_306525

138. Phosphatidate phosphatase(20:5(5Z,8Z,11Z,14Z,17Z)/18:3(6Z,9Z,12Z))
   H2O + 1-5,8,11,14,17-eicosapentaenoyl-2-6,9,12-octadecatrienoyl-sn-glycerol-3-phosphate → Phosphate + 1,2-Diacyl-sn-glycerol(20:5(5Z,8Z,11Z,14Z,17Z)/18:3(6Z,9Z,12Z))  (cytoplasm)
   Genes: (G_309510 or G_302974) or G_311170

139. Phosphatidate phosphatase(16:1(9Z)/18:2(9Z,12Z))
   1-9-hexadecenoyl-2-9,12-octadecadienoyl-sn-glycerol-3-phosphate + H2O → Phosphate + 1,2-Diacyl-sn-glycerol(16:1(9Z)/18:2(9Z,12Z))  (cytoplasm)
   Genes: (G_309510 or G_302974) or G_311170

140. Diacylglycerol kinase(16:1(9Z)/18:2(9Z,12Z))
   ATP + 1,2-Diacyl-sn-glycerol(16:1(9Z)/18:2(9Z,12Z)) → ADP + H+ + 1-9-hexadecenoyl-2-9,12-octadecadienoyl-sn-glycerol-3-phosphate  (cytoplasm)
   Genes: G_306525

141. Phosphatidate phosphatase(20:5(5Z,8Z,11Z,14Z,17Z)/18:3(9Z,12Z,15Z))
   1-5,8,11,14,17-eicosapentaenoyl-2-9,12,15-octadecatrienoyl-sn-glycerol-3-phosphate + H2O → Phosphate + 1,2-Diacyl-sn-glycerol(20:5(5Z,8Z,11Z,14Z,17Z)/18:3(9Z,12Z,15Z))  (cytoplasm)
   Genes: (G_309510 or G_302974) or G_311170

142. Diacylglycerol kinase(20:5(5Z,8Z,11Z,14Z,17Z)/18:3(9Z,12Z,15Z))
   ATP + 1,2-Diacyl-sn-glycerol(20:5(5Z,8Z,11Z,14Z,17Z)/18:3(9Z,12Z,15Z)) → ADP + H+ + 1-5,8,11,14,17-eicosapentaenoyl-2-9,12,15-octadecatrienoyl-sn-glycerol-3-phosphate  (cytoplasm)
   Genes: G_306525

143. Diacylglycerol kinase(16:1(9Z)/20:4(5Z,8Z,11Z,14Z))
   ATP + 1,2-Diacyl-sn-glycerol(16:1(9Z)/20:4(5Z,8Z,11Z,14Z)) → ADP + H+ + 1-9-hexadecenoyl-2-5,8,11,14-eicosatetraenoyl-sn-glycerol-3-phosphate  (cytoplasm)
   Genes: G_306525

144. Phosphatidate phosphatase(16:1(9Z)/20:4(5Z,8Z,11Z,14Z))
   1-9-hexadecenoyl-2-5,8,11,14-eicosatetraenoyl-sn-glycerol-3-phosphate + H2O → 1,2-Diacyl-sn-glycerol(16:1(9Z)/20:4(5Z,8Z,11Z,14Z)) + Phosphate  (cytoplasm)
   Genes: (G_309510 or G_302974) or G_311170

145. Phosphatidate phosphatase(20:5(5Z,8Z,11Z,14Z,17Z)/18:2(9Z,12Z))
   1-5,8,11,14,17-eicosapentaenoyl-2-9,12-octadecadienoyl-sn-glycerol-3-phosphate + H2O → Phosphate + 1,2-Diacyl-sn-glycerol(20:5(5Z,8Z,11Z,14Z,17Z)/18:2(9Z,12Z))  (cytoplasm)
   Genes: (G_309510 or G_302974) or G_311170

146. Diacylglycerol kinase(20:5(5Z,8Z,11Z,14Z,17Z)/18:2(9Z,12Z))
   ATP + 1,2-Diacyl-sn-glycerol(20:5(5Z,8Z,11Z,14Z,17Z)/18:2(9Z,12Z)) → ADP + H+ + 1-5,8,11,14,17-eicosapentaenoyl-2-9,12-octadecadienoyl-sn-glycerol-3-phosphate  (cytoplasm)
   Genes: G_306525

147. Phosphatidate phosphatase(16:1(9Z)/18:3(9Z,12Z,15Z))
   1-9-hexadecenoyl-2-9,12,15-octadecatrienoyl-sn-glycerol-3-phosphate + H2O → Phosphate + 1,2-Diacyl-sn-glycerol(16:1(9Z)/18:3(9Z,12Z,15Z))  (cytoplasm)
   Genes: (G_309510 or G_302974) or G_311170

148. Diacylglycerol kinase(16:1(9Z)/18:3(9Z,12Z,15Z))
   ATP + 1,2-Diacyl-sn-glycerol(16:1(9Z)/18:3(9Z,12Z,15Z)) → ADP + H+ + 1-9-hexadecenoyl-2-9,12,15-octadecatrienoyl-sn-glycerol-3-phosphate  (cytoplasm)
   Genes: G_306525

149. Diacylglycerol kinase(16:1(9Z)/18:3(6Z,9Z,12Z))
   1,2-Diacyl-sn-glycerol(16:1(9Z)/18:3(6Z,9Z,12Z)) + ATP → ADP + H+ + 1-9-hexadecenoyl-2-6,9,12-octadecatrienoyl-sn-glycerol-3-phosphate  (cytoplasm)
   Genes: G_306525

150. Phosphatidate phosphatase(16:1(9Z)/18:3(6Z,9Z,12Z))
   H2O + 1-9-hexadecenoyl-2-6,9,12-octadecatrienoyl-sn-glycerol-3-phosphate → 1,2-Diacyl-sn-glycerol(16:1(9Z)/18:3(6Z,9Z,12Z)) + Phosphate  (cytoplasm)
   Genes: (G_309510 or G_302974) or G_311170

151. Diacylglycerol kinase(20:5(5Z,8Z,11Z,14Z,17Z)/20:4(5Z,8Z,11Z,14Z))
   ATP + 1,2-Diacyl-sn-glycerol(20:5(5Z,8Z,11Z,14Z,17Z)/20:4(5Z,8Z,11Z,14Z)) → 1-5,8,11,14,17-eicosapentaenoyl-2-5,8,11,14-eicosatetraenoyl-sn-glycerol-3-phosphate + ADP + H+  (cytoplasm)
   Genes: G_306525

152. Phosphatidate phosphatase(20:5(5Z,8Z,11Z,14Z,17Z)/20:4(5Z,8Z,11Z,14Z))
   1-5,8,11,14,17-eicosapentaenoyl-2-5,8,11,14-eicosatetraenoyl-sn-glycerol-3-phosphate + H2O → Phosphate + 1,2-Diacyl-sn-glycerol(20:5(5Z,8Z,11Z,14Z,17Z)/20:4(5Z,8Z,11Z,14Z))  (cytoplasm)
   Genes: (G_309510 or G_302974) or G_311170

153. Diacylglycerol kinase(18:1(9Z)/16:0)
   ATP + 1,2-Diacyl-sn-glycerol(18:1(9Z)/16:0) → ADP + H+ + 1-9-octadecenoyl-2-hexadecanoyl-sn-glycerol-3-phosphate  (cytoplasm)
   Genes: G_306525

154. Phosphatidate phosphatase (18:1(9Z)/16:0)
   1-9-octadecenoyl-2-hexadecanoyl-sn-glycerol-3-phosphate + H2O → Phosphate + 1,2-Diacyl-sn-glycerol(18:1(9Z)/16:0)  (cytoplasm)
   Genes: (G_309510 or G_302974) or G_311170